TGFB complex and TGFBR signaling pathways
Transforming growth factor-β receptors: versatile mechanisms of ligand activation. Zheng-Jie Chia, et al. Acta Pharmacol Sin. 2024 Feb 13;45(7). PMC11192764, F1

a Transforming growth factor (TGF)-β is synthesized as pro-TGF-β peptide before being cleaved to form latency associated peptide (LAP) and mature TGF-β ligand. The mature TGF-β is non-covalently associated with LAP, forming small latent complex (SLC). SLC is then linked to latent TGF-β binding protein (LTBP) to form large latency complex (LLC) before being secreted to the extracellular domain and deposited in the extracellular matrix. b Active TGF-β will first bind to transforming growth factor-β receptor II (TGFBRII) dimer before forming a complex with transforming growth factor-β receptor I (TGFBRI) dimer. Activated TGFBRI recruits Smad2/3 and phosphorylates the carboxyl-terminal of Smad2/3. Phosphorylated Smad2/3 will associate with Smad4 and other co-factors before forming a transcription factor complex to regulate gene expression

Candidate Homo sapiens genes, from OCR of the figure and alias matching: LAP, TGFBR1, SMAD2, SMAD3
